EC 2.7.1.34: pantetheine kinase

Reaction catalysed:
- (R)-pantetheine + ATP = (R)-4'-phosphopantetheine + ADP + H(+)
Class: Transferases (EC 2.-.-.-) > Transferring phosphorus-containing groups (EC 2.7.-.-) > Phosphotransferases with an alcohol group as acceptor (EC 2.7.1.-)
Rhea reactions: (R)-pantetheine + ATP = (R)-4'-phosphopantetheine + ADP + H(+) (RHEA:22472)
